Gusb mouse PMID:29747998
GO-CAM causal activity model. Organism: Mus musculus.
Gene products: Gusb

Activities:
1. activity of Gusb [PMID 29747998]
   is causally upstream of or within step 2 (bone growth) [PMID 29747998]

2. bone growth
   occurs in: tibia [PMID 29747998]

3. activity of Gusb [PMID 29747998]
   is causally upstream of or within step 4 (chondrocyte hypertrophy) [PMID 29747998]

4. chondrocyte hypertrophy
   occurs in: tibia [PMID 29747998]

5. activity of Gusb [PMID 29747998]
   is causally upstream of or within step 6 (ossification) [PMID 29747998]

6. ossification
   occurs in: tibia [PMID 29747998]

7. activity of Gusb [PMID 29747998]
   is causally upstream of or within step 8 (ossification) [PMID 29747998]

8. ossification
   occurs in: embryo [PMID 29747998]

9. activity of Gusb [PMID 29747998]
   is causally upstream of or within step 10 (growth plate cartilage development) [PMID 29747998]

10. growth plate cartilage development
   occurs in: tibia [PMID 29747998]

11. activity of Gusb [PMID 29747998]
   is causally upstream of or within endochondral ossification [PMID 29747998]